Organism: Pseudomonas entomophila (strain DSM 28517 / CCUG 61470 / CECT 7985 / L48)

Member: Glucans biosynthesis protein G, gene opgG (PSEEN5090), UniProt Q1I3R5
  Location: Periplasm
  Function: Involved in the biosynthesis of osmoregulated periplasmic glucans (OPGs).
  Evidence for the pathway: by sequence model
Member: Glucans biosynthesis glucosyltransferase H, gene opgH (PSEEN5089), UniProt Q1I3R6, EC 2.4.1.-
  Location: Cell inner membrane; Multi-pass membrane protein
  Function: Involved in the biosynthesis of osmoregulated periplasmic glucans (OPGs).
  Evidence for the pathway: by sequence model

Pathway: osmoregulated periplasmic glucan (OPG) biosynthesis (glycan metabolism) in Pseudomonas entomophila (strain DSM 28517 / CCUG 61470 / CECT 7985 / L48).
